Pathway: UDP-N-acetyl-alpha-D-glucosamine biosynthesis
Organism: Staphylococcus epidermidis

Class: Nucleotide-sugar biosynthesis

Sub-pathway: N-acetyl-alpha-D-glucosamine 1-phosphate from alpha-D-glucosamine 6-phosphate (route II)
Step 2 of 2: Bifunctional protein GlmU, gene glmU, UniProt Q937Z1, EC 2.7.7.23, 2.3.1.157
  alpha-D-glucosamine 1-phosphate + acetyl-CoA = N-acetyl-alpha-D-glucosamine 1-phosphate + CoA + H(+) [RHEA:13725]
  N-acetyl-alpha-D-glucosamine 1-phosphate + UTP + H(+) = UDP-N-acetyl-alpha-D-glucosamine + diphosphate [RHEA:13509]
  Cofactors: Mg(2+)
  Location: Cytoplasm
  Evidence for the pathway: by sequence model

Sub-pathway: UDP-N-acetyl-alpha-D-glucosamine from N-acetyl-alpha-D-glucosamine 1-phosphate
Step 1 of 1: Bifunctional protein GlmU, gene glmU, UniProt Q937Z1, EC 2.7.7.23, 2.3.1.157
  alpha-D-glucosamine 1-phosphate + acetyl-CoA = N-acetyl-alpha-D-glucosamine 1-phosphate + CoA + H(+) [RHEA:13725]
  N-acetyl-alpha-D-glucosamine 1-phosphate + UTP + H(+) = UDP-N-acetyl-alpha-D-glucosamine + diphosphate [RHEA:13509]
  Cofactors: Mg(2+)
  Location: Cytoplasm
  Function: Catalyzes the last two sequential reactions in the de novo biosynthetic pathway for UDP-N-acetylglucosamine (UDP-GlcNAc). The C-terminal domain catalyzes the transfer of acetyl group from acetyl coenzyme A to glucosamine-1-phosphate (GlcN-1-P) to produce N-acetylglucosamine-1-phosphate (GlcNAc-1-P), which is converted into UDP-GlcNAc by the transfer of uridine 5-monophosphate (from uridine 5-triphosphate), a reaction catalyzed by the N-terminal domain.
  Evidence for the pathway: by sequence model
